A compound

Properties
Formula: C21H21O12
Exact mass: 465.1033
Mol weight: 465.38

Reactions
Delphinidin + UDP-glucose <=> this compound + UDP (R06536, EC 2.4.1.115)
this compound <=> Petunidin 3-O-glucoside (R06549)
this compound <=> Malvidin 3-O-glucoside (R06550)
this compound + UDP-glucose <=> Delphinidin 3-O-sophoroside + UDP (R07879, EC 2.4.1.297)
this compound + UDP-L-rhamnose <=> Delphinidin 3-O-rutinoside + UDP (R07903, EC 2.4.1.-)
this compound + UDP-glucose <=> Delphinidin 3,5-diglucoside + UDP (R07911, EC 2.4.1.298)
this compound + Caffeoyl-CoA <=> Delphinidin 3-O-(6-caffeoyl-beta-D-glucoside) + CoA (R07926, EC 2.3.1.215)
this compound + p-Coumaroyl-CoA <=> Delphinidin 3-(6-p-coumaroyl)glucoside + CoA (R07929, EC 2.3.1.215)
this compound + Malonyl-CoA <=> Delphinidin 3-O-(6''-O-malonyl)-beta-D-glucoside + CoA (R07938, EC 2.3.1.171)
this compound + UDP-D-xylose <=> Delphinidin 3-O-beta-D-sambubioside + UDP (R10292, EC 2.4.2.51)
1-O-Vanilloyl-beta-D-glucose + this compound <=> Vanillate + Delphinidin 3,7-di-O-beta-D-glucoside (R10297, EC 2.4.1.300)
this compound + 1-O-Sinapoyl-beta-D-glucose <=> Delphinidin 3,5-diglucoside + Sinapate (R10299, EC 2.4.1.299)

Pathways
Anthocyanin biosynthesis (map00942)
Biosynthesis of secondary metabolites (map01110)

Classification
Lipids > PK  Polyketides > PK12 Flavonoids > PK1201 Anthocyanidins
Phytochemical compounds > Flavonoids > Flavonoids > Anthocyanidins and anthocyanins
Glycosides > O-glycosides > Anthocyanin glycosides > Glycosylated delphinidin
Dietary phytochemicals [br08012.html] > Flavonoids

This compound is Delphinidin 3-O-glucoside.
KEGG compound C12138
Also called: Mirtillin; Delphinidin 3-glucoside; Delphinidin 3-O-beta-D-glucoside

Cross-references
CAS: 6906-38-3 50986-17-9
PubChem: 14285
LIPIDMAPS: LMPK12010278
KNApSAcK: C00006698 C00038964
NIKKAJI: J363.282B
